ULK2 (unc-51-like kinase 2 (C. elegans))
Signalling relations curated in SPIKE. Organism: Homo sapiens.

Member of: ULK complex (complex)
Upstream: MTOR inhibits (-) ULK2 by phosphorylation [Jung 2009, PMID 19225151]
Upstream: ATG13 activates (+) ULK2 by physical interaction [Jung 2009, PMID 19225151]
Upstream: RB1CC1 activates (+) ULK2 by physical interaction [Chan 2009, PMID 18936157]
Upstream: ULK2 regulates (effect not stated) ULK2 by phosphorylation [Chan 2009, PMID 18936157]
Downstream: ULK2 activates (+) ATG13 by phosphorylation [Chan 2009, PMID 18936157]
Downstream: ULK2 regulates (effect not stated) ULK2 by phosphorylation [Chan 2009, PMID 18936157]
Interacts with: SETDB1 (IP) [PMID 16169070]; POLA2 (IP) [PMID 16169070]; CDC37 (IP) [PMID 20562859]; LUC7L2 (IP) [PMID 16169070]; ATG101 (IP) [PMID 20562859]; IRF1 (Y2H) [PMID 17145710]; NASP (IP) [PMID 16169070]; EEF1B2 (IP) [PMID 16169070]; ACTN2 (IP) [PMID 16713569]